NO-cGMP-PDE5 pathway
Atherosclerosis-induced arterial erectile dysfunction: pathogenesis, diagnosis, and therapeutic strategies. Feng Lyu, et al. Transl Androl Urol. 2025 Sep 26;14(9). PMC12541499, F5

NO-cGMP-PDE5 pathway. The NO/cGMP/PKG transduction signaling pathway.NO is produced by oxidation of L-arginine by NOS and serves as an activator of sGC (110,111), which induces cGMP production via phosphorylation of GTP. Many NO donors (endogenous and exogenous) enhance the bioavailability of NO, leading to a massive activation of the cGMP pathway. cGMP can inhibit and enhance cAMP production in smooth muscle cells by metabolic inhibition of the cAMP inhibitor PDE3 and by stimulation of PDE2 (112), which degrades cAMP, and thus NO/cGMP can be induced by either a cGMP-dependent PKG-dependent (NO-cGMP-PKG) or a non-dependent (NO-cGMP-cGMP binds to three different effector proteins), PKG, PDE, and cyclic nucleotide-gated cation channels (CNG channels), which mediate sensory transduction in cells. PDE5 is a cGMP-specific phosphodiesterase that targets and inhibits the critical NO/cGMP/PKG signaling pathway (113). In the presence of a PDE5i, PDE5 is unable to perform its hydrolytic function and allows cGMP to continue its platelet inhibitory function via PKG. AMP, adenosine monophosphate; ATP, adenosine triphosphate; cAMP, cyclic adenosine monophosphate; cGMP, cyclic guanosine monophosphate; GTP, guanosine-5'-triphosphate; NO, nitric oxide; NOS, NO synthase; PDE2, phosphodiesterase 2; PDE3, phosphodiesterase 3; PDE5, phosphodiesterase 5; PDE5i, PDE5 inhibitor; PKA, protein kinase A; PKG, protein kinase G; PS, lipopolysaccharide; sGC, soluble guanylate cyclase
